Recon 2: Transport, extracellular (part 10 of 11)
Organism: Homo sapiens
1550 reactions and 255 genes.

- limonene [extracellular space] ⇌ limonene [cytosol]. xenobiotic transport, no gene assigned. unknown mechanism, xenobiotic transport (original and metabolized) NJ
- H2O [cytosol] + ATP [cytosol] + Sodium [extracellular space] + Lipoate [extracellular space] → ADP [cytosol] + H+ [cytosol] + phosphate [cytosol] + Sodium [cytosol] + Lipoate [cytosol]. Lipoate transport via sodium symport, encoded by SLC5A6. PMID 10329687, 10334869, 12646417, 15561972, 9516450. _01-25-05 based on Wang et al., JBC, 1999,1 274(21), 14875-14888. IT 03-07-05:replaced IT: now based on  Balamurugan et al, 2005, Am J Physiol Renal Physiol, 288, F823-831,2005
- linoelaidic acid (all trans C18:2) [extracellular space] ⇌ linoelaidic acid (all trans C18:2) [cytosol]. fatty acid transport via diffusion, no gene assigned. PMID 11788354, 12864740.
- lysophosphatidylcholine [extracellular space] ⇌ lysophosphatidylcholine [cytosol]. lysophosphatidylcholine transport, no gene assigned. PMID 9430701.
- monoacylglycerol 2 [extracellular space] ⇌ monoacylglycerol 2 [cytosol]. monoacylglycerol 2 transport (EC 1.2.1.5), no gene assigned. PMID 10344773.
- Maltose [extracellular space] ⇌ Maltose [cytosol]. maltose transport (uniport), encoded by SLC2A3. PMID 10421229, 12750891, 3170580, 8504756, 9230074.
- D-Mannose [extracellular space] ⇌ D-Mannose [cytosol]. mannose transport (uniport), encoded by (SLC2A1) or (SLC2A3) or (SLC2A2). PMID 11882499, 12135767, 12750891, 1701966, 2182619, 3103217, 3399500, 3839598, 7926364, 9770484.
- Sodium [extracellular space] + D-Mannose [extracellular space] ⇌ Sodium [cytosol] + D-Mannose [cytosol]. D-mannose transport via sodium cotransport, encoded by SLC5A10 or SLC5A9. PMID 12748858, 15607332.
- methanol [extracellular space] ⇌ methanol [cytosol]. Methanol diffusion, no gene assigned.
- H2O [cytosol] + ATP [cytosol] + Metanephrine [cytosol] → ADP [cytosol] + H+ [cytosol] + phosphate [cytosol] + Metanephrine [extracellular space]. metanephrine secretion via secretory vesicle (ATP driven), no gene assigned. metanephrine vesicular, ATP dependent transport - no strict evidence for this mode, added by analogy to adrnl vesicular transport reaction (both catechols that must be secreted out of the cell). NJ
- 3-mercaptolactate-cysteine disulfide [cytosol] → 3-mercaptolactate-cysteine disulfide [extracellular space]. 3-mercaptolactate-cysteine disulfide transport, extracellular, no gene assigned. PMID 6945862. excretion of 3-mercaptolactate-cysteine disulfide (PMID: 6945862)  MM
- methylglyoxal [cytosol] → methylglyoxal [extracellular space]. Methylglyoxal transport (cytosol to extracellular), no gene assigned.
- N-Acetyl-beta-D-glucosaminyl-1,2-alpha-D-mannosyl-1,3-(N-acetyl-beta-D-glucosaminyl-1,2-alpha-D-mannosyl-1,6)-(N-acetyl-beta-D-glucosaminyl-1,4)-beta-D-mannosyl-1,4-N-acetyl-beta-D-glucosaminyl-R [Golgi apparatus] → N-Acetyl-beta-D-glucosaminyl-1,2-alpha-D-mannosyl-1,3-(N-acetyl-beta-D-glucosaminyl-1,2-alpha-D-mannosyl-1,6)-(N-acetyl-beta-D-glucosaminyl-1,4)-beta-D-mannosyl-1,4-N-acetyl-beta-D-glucosaminyl-R [extracellular space]. n2m2nmasn transport, Golgi to extracellular, no gene assigned.
- Sodium [extracellular space] ⇌ Sodium [cytosol]. sodium transport (uniport), encoded by (SLC5A3) or (SLC5A1) or (SLC5A5). PMID 10893432, 11024018, 11034615, 12679487, 12748858, 1372904, 15546855, 2490366, 7537337, 7789985, 8063771, 8559252, 8806637, 9341168.
- H+ [extracellular space] + Sodium [cytosol] ⇌ H+ [cytosol] + Sodium [extracellular space]. sodium proton antiporter (H:NA is 1:1), encoded by (SLC9A4) or (SLC9A1) or (SLC9A3) or (SLC9A2) or (SLC9A5). PMID 10444453, 12845533, 2536298, 2581505, 7631746, 7759094, 8199403, 8595899, 9933641.
- Sodium [cytosol] + Ammonium [extracellular space] ⇌ Ammonium [cytosol] + Sodium [extracellular space]. sodium/ammonium proton antiporter, encoded by (SLC9A1) or (SLC9A3) or (SLC9A2). PMID 10444453, 12845533, 2536298, 2581505, 7631746, 8199403, 8595899.
- Ammonium [cytosol] + H+ [extracellular space] ⇌ H+ [cytosol] + Ammonium [extracellular space]. ammonia transport via proton antiport, encoded by (RHBG) or (RHAG). PMID 10444453, 11024028, 12920597, 1417776, 14966114, 15284342, 8595899.
- Nifedipine c [extracellular space] ⇌ Nifedipine c [cytosol]. xenobiotic transport, no gene assigned. unknown mechanism, related cyp P450 metabolism reactions NJ
- naphthalene [extracellular space] ⇌ naphthalene [cytosol]. xenobiotic transport, no gene assigned. unknown mechanism, related cyp P450 metabolism reactions NJ
- Sulfate derivative of norepinephrine [cytosol] → Sulfate derivative of norepinephrine [extracellular space]. norepinephrine sulfate transport (diffusion), no gene assigned.
- superoxide [cytosol] ⇌ superoxide [extracellular space]. superoxide anion transport via diffusion (extracellular), no gene assigned. PMID 12939409.
- O2 [extracellular space] ⇌ O2 [cytosol]. o2 transport (diffusion), no gene assigned. tv renamed from O2TP to O2t to avoid confusion with transport reaction from cytosol to peroxisome NCD
- 9-O-Acetylated GD3 [cytosol] ⇌ 9-O-Acetylated GD3 [extracellular space]. oagd3 hs transport, no gene assigned. PMID 8206147. unknown mechanism for transport - intracellular transport occurs, most details are unknown - see for example Varki glycobiology text or numerous reviews (PMID: 8206147) - extracellular transport is also made available since metabolites can get to outer plasma membrane NJ
- 9-O-Acetylated GT3 [cytosol] ⇌ 9-O-Acetylated GT3 [extracellular space]. oagt3 hs transport, no gene assigned. PMID 8206147. unknown mechanism for transport - intracellular transport occurs, most details are unknown - see for example Varki glycobiology text or numerous reviews (PMID: 8206147) - extracellular transport is also made available since metabolites can get to outer plasma membrane NJ
- octanoate (n-C8:0) [extracellular space] ⇌ octanoate (n-C8:0) [cytosol]. Octanoate transport via diffusion, no gene assigned.
- Omeprazole c [extracellular space] ⇌ Omeprazole c [cytosol]. xenobiotic transport, no gene assigned. unknown mechanism, related cyp P450 metabolism reactions NJ
- naphthalene epoxide [extracellular space] ⇌ naphthalene epoxide [cytosol]. xenobiotic transport, no gene assigned. unknown mechanism, related cyp P450 metabolism reactions NJ
- 1-alkyl 2-acteylglycerol 3-phosphocholine [extracellular space] ⇌ 1-alkyl 2-acteylglycerol 3-phosphocholine [cytosol]. 1-alkyl 2-acteylglycerol 3-phosphocholine transport, no gene assigned.
- H2O [cytosol] + ATP [cytosol] + Phosphatidylcholine [cytosol] → ADP [cytosol] + H+ [cytosol] + phosphate [cytosol] + Phosphatidylcholine [extracellular space]. phosphatidylcholine transporter, encoded by (ABCB4) or (ABCB4) or (ABCB4) or (ABCA1). PMID 11826283, 7912658. for PC secretion into bile NJ
- H2O [cytosol] + ATP [cytosol] + phosphatidylethanolamine [extracellular space] → ADP [cytosol] + H+ [cytosol] + phosphate [cytosol] + phosphatidylethanolamine [cytosol]. phosphatidylethanolamine flippase (EC 3.6.3.1), encoded by (ATP8A1) or (ATP10A) or (ABCB4). PMID 10198212, 10856717, 11353404. See PMID: 10856717 - flippase activity NJ
- phosphatidylethanolamine [extracellular space] ⇌ phosphatidylethanolamine [cytosol]. phosphatidylethanolamine transport, no gene assigned. PMID 11591435, 12814641, 15599942, 1679347, 7487879, 8188243.
- perillyl alcohol [extracellular space] ⇌ perillyl alcohol [cytosol]. xenobiotic transport, no gene assigned. unknown mechanism, xenobiotic transport (original and metabolized) NJ
- phosphatidylglycerol(1-) [extracellular space] ⇌ phosphatidylglycerol(1-) [cytosol]. phosphatidylglycerol transport (EC 3.1.3.18), no gene assigned. PMID 2164460, 6290284.
- (2S)-4-carbamoyl-2-(2-phenylacetamido)butanoate [cytosol] ⇌ (2S)-4-carbamoyl-2-(2-phenylacetamido)butanoate [extracellular space]. PHEACGLN extracellular transport via diffusion, no gene assigned. PMID 14681857.
- phytanate [extracellular space] ⇌ phytanate [cytosol]. fatty acid transport via diffusion, no gene assigned.
- 3 Sodium [extracellular space] + phosphate [extracellular space] ⇌ phosphate [cytosol] + 3 Sodium [cytosol]. phosphate transport in/out via three Na+ symporter, encoded by (SLC17A4) or (SLC17A3) or (SLC17A2) or (SLC17A1) or (SLC34A1) or (SLC34A2). PMID 12750889, 12811560, 8815811. Merged GPRs from PIt7 and PIt7r. May 2011 IT
- progesterone [extracellular space] ⇌ progesterone [cytosol]. Progesterone transport, no gene assigned.
- H2O [cytosol] + ATP [cytosol] + phosphatidylserine [extracellular space] → ADP [cytosol] + H+ [cytosol] + phosphate [cytosol] + phosphatidylserine [cytosol]. phosphatidylserine flippase, encoded by (ATP8A1) or (ATP10A). PMID 10198212, 10856717, 11353404. See PMID: 10856717 - flippase activity NJ
- phosphatidylserine [extracellular space] ⇌ phosphatidylserine [cytosol]. phosphatidylserine transport (EC 2.7.8.8), no gene assigned.
- pentadecanoate [extracellular space] ⇌ pentadecanoate [cytosol]. fatty acid transport via diffusion, no gene assigned.
- Pyridoxamine [extracellular space] ⇌ Pyridoxamine [cytosol]. pyridoxamine transport via diffusion, no gene assigned. PMID 6380540.
- Pyridoxine [extracellular space] ⇌ Pyridoxine [cytosol]. pyridoxine transport via diffusion, no gene assigned. PMID 6380540.
- Pyridoxal [extracellular space] ⇌ Pyridoxal [cytosol]. Pyridoxal transport, no gene assigned. PMID 6380540.
- D-ribitol [cytosol] → D-ribitol [extracellular space]. ribitol transport via passive diffusion, no gene assigned. PMID 15234337.
- fatty acid retinol [cytosol] → fatty acid retinol [extracellular space]. fatty acid retinol efflux, no gene assigned. PMID 1503811.
- fatty acid 9-cis-retinol [cytosol] → fatty acid 9-cis-retinol [extracellular space]. fatty acid retinol efflux (9-cis), no gene assigned. PMID 1503811.
- fatty acid 11-cis-retinol [cytosol] → fatty acid 11-cis-retinol [extracellular space]. fatty acid retinol efflux (11-cis), no gene assigned. PMID 1503811.
- retinoyl glucuronide [cytosol] → retinoyl glucuronide [extracellular space]. retinoyl glucuronide efflux, no gene assigned. PMID 1503811.
- All-trans-Retinol [extracellular space] → All-trans-Retinol [cytosol]. Retinol transport via faciliated diffusion, encoded by (RBP4 and STRA6) and (RBP1 or RBP2). PMID 1503811.
- D-ribose [extracellular space] ⇌ D-ribose [cytosol]. ribose transport via diffusion, no gene assigned. PMID 15234337.
- H+ [extracellular space] + D-ribose [extracellular space] → H+ [cytosol] + D-ribose [cytosol]. ribose transport in via proton symporter, no gene assigned. PMID 15234337.
- R total 2 position [extracellular space] ⇌ R total 2 position [cytosol]. RTOTAL2 transport, no gene assigned. PMID 14598172.
- R total 3 position [extracellular space] ⇌ R total 3 position [cytosol]. RTOTAL3 transport, no gene assigned. PMID 14598172.
- PA6 [Golgi apparatus] → PA6 [extracellular space]. s2l2fn2m2masn transport, Golgi to extracellular, no gene assigned.
- Sarcosine [extracellular space] → Sarcosine [cytosol]. Sarcosine transport (extracellular to cytosol), no gene assigned. PMID 5096515.
- 3 Sodium [extracellular space] + selenate [extracellular space] ⇌ 3 Sodium [cytosol] + selenate [cytosol]. selenate transport via sodium symport, encoded by SLC13A1. PMID 10811962, 11161786.
- sphingosylphosphorylcholine [cytosol] ⇌ sphingosylphosphorylcholine [extracellular space]. sphingosylphosphorylcholine transport (diffusion), no gene assigned. PMID 12069827.
- (2S,3R)-2-azaniumyl-3-hydroxyoctadecyl phosphate [cytosol] ⇌ (2S,3R)-2-azaniumyl-3-hydroxyoctadecyl phosphate [extracellular space]. sph1p transport, no gene assigned. PMID 15585321. unknown mechanism for transport, may be vesicular/caveolar/other ... intracellular transport and extracellular export mechanisms must exist - see for example: PMID: 15585321 NJ
- sphingosine 1-phosphate(1-) [cytosol] ⇌ sphingosine 1-phosphate(1-) [extracellular space]. sphingosine-1-phosphate transport, no gene assigned. PMID 10751414. unknown mechanism, however sphs1p is known to have intracellular and extracellular activity and signal transduction functions (PMID: 10751414). NJ
- 2 Sodium [extracellular space] + Succinate [extracellular space] ⇌ 2 Sodium [cytosol] + Succinate [cytosol]. succinate transport via sodium symport, encoded by SLC13A2. PMID 8946005, 8967342.
- D-tagatose [extracellular space] → D-tagatose [cytosol]. D-tagatose uptake via diffusion, no gene assigned.
- paclitaxel [extracellular space] ⇌ paclitaxel [cytosol]. xenobiotic transport, no gene assigned. unknown mechanism, related cyp P450 metabolism reactions NJ
- thiocyanate [cytosol] → thiocyanate [extracellular space]. Thiocyanate transport via diffusion (cytosol to extracellular), no gene assigned. PMID 6351723. thiocyanate is found excreted in urine (PMID: 6351723)  MM
- tetracosahexaenoic acid, n-3 [extracellular space] ⇌ tetracosahexaenoic acid, n-3 [cytosol]. fatty acid transport via diffusion, no gene assigned. PMID 11788354, 12864740.
- tetracosapentaenoic acid, n-3 [extracellular space] ⇌ tetracosapentaenoic acid, n-3 [cytosol]. fatty acid transport via diffusion, no gene assigned. PMID 11788354, 12864740.
- tetracosapentaenoic acid, n-6 [extracellular space] ⇌ tetracosapentaenoic acid, n-6 [cytosol]. fatty acid transport via diffusion, no gene assigned. PMID 11788354, 12864740.
- tetracosatetraenoic acid n-6 [extracellular space] ⇌ tetracosatetraenoic acid n-6 [cytosol]. fatty acid transport via diffusion, no gene assigned. PMID 11788354, 12864740.
- H2O [cytosol] + 5,6,7,8-Tetrahydrofolate [extracellular space] ⇌ H2O [extracellular space] + 5,6,7,8-Tetrahydrofolate [cytosol]. tetrahydrofolate transport via anion exchange, encoded by (SLC19A1) or (SLC19A1). PMID 11375437, 14770311.
- Sodium [extracellular space] + Thymidine [extracellular space] → Sodium [cytosol] + Thymidine [cytosol]. thymidine transport in via sodium symport, encoded by (SLC28A1) or (SLC28A1) or (SLC28A3). PMID 12856181.
- H2O [cytosol] + Thiamin monophosphate [extracellular space] ⇌ H2O [extracellular space] + Thiamin monophosphate [cytosol]. Thiamine monophosphate transport in via anion antiport, encoded by (SLC19A1) or (SLC19A1). PMID 10542220, 14770311.
- 3 H2O [extracellular space] + thiamine(1+) triphosphate(4-) [cytosol] → 3 H2O [cytosol] + thiamine(1+) triphosphate(4-) [extracellular space]. Thiamine triphosphate transport in via anion antiport, encoded by (SLC19A1) or (SLC19A1). PMID 10542220, 14770311.
- Thymidine [extracellular space] → Thymidine [cytosol]. thymd transport, encoded by (SLC29A2) or (SLC29A1). PMID 10722669, 12838422, 9693094.
- Thymine [extracellular space] ⇌ Thymine [cytosol]. thymine reversible transport via facilated diffusion, encoded by SLC29A2. PMID 12006583, 12838422.
- timnodonic acid C20:5, n-3 [extracellular space] ⇌ timnodonic acid C20:5, n-3 [cytosol]. fatty acid transport via diffusion, no gene assigned. PMID 11788354, 12864740.
- Tolbutamide c [extracellular space] ⇌ Tolbutamide c [cytosol]. xenobiotic transport, no gene assigned. unknown mechanism, related cyp P450 metabolism reactions NJ
- Triiodothyronine sulfate [cytosol] → Triiodothyronine sulfate [extracellular space]. Triiodothyronine sulfate transport (diffusion), no gene assigned. SAB excretion
- H2O [cytosol] + ATP [cytosol] + testosterone 3-glucosiduronic acid [cytosol] → ADP [cytosol] + H+ [cytosol] + phosphate [cytosol] + testosterone 3-glucosiduronic acid [extracellular space]. glucuronidated compound transport, encoded by ABCC1. for MDR transport NJ
- testosterone sulfate [cytosol] ⇌ testosterone sulfate [extracellular space]. sulfonated testosterone transport, no gene assigned. unknown mechanism - presumed excretion of sulfonated testosterone NJ
- testosterone [extracellular space] ⇌ testosterone [cytosol]. Testosterone transport (EC 2.8.2.2), no gene assigned. PMID 1588921, 16399349.
- 3 Sodium [extracellular space] + thiosulfate(2-) [extracellular space] ⇌ 3 Sodium [cytosol] + thiosulfate(2-) [cytosol]. thiosulfate transport via sodium symport, encoded by SLC13A1. PMID 10811962, 11161786.
- thromboxane A2(1-) [extracellular space] ⇌ thromboxane A2(1-) [cytosol]. thromboxane A2 transport, no gene assigned. unknown mechanism for transport - known to be secreted from cells - unknown mechanism or pathway, TXA2tc -> TXA2te to get to EC space NJ
- Tyramine O-sulfate [cytosol] → Tyramine O-sulfate [extracellular space]. Tyramine O-sulfate transport (diffusion), no gene assigned. SAB excretion of tyramine sulfate
- uracil [extracellular space] ⇌ uracil [cytosol]. uracil transport via facilated diffusion, encoded by SLC29A2. PMID 12006583, 12838422.
- Urate [cytosol] → Urate [extracellular space]. urate export from cytosol, no gene assigned.
- Urea [extracellular space] ⇌ Urea [cytosol]. Urea transport via facilitate diffusion, encoded by (SLC5A1) or (SLC14A1) or (SLC5A5) or (SLC14A2). PMID 10893432, 11024018, 11034615, 12679487, 12748858, 12856182, 2490366, 8063771, 8559252, 8806637, 9341168.
- H2O [extracellular space] + Urea [extracellular space] ⇌ H2O [cytosol] + Urea [cytosol]. urea, water cotransport, encoded by SLC5A1. PMID 11024018, 11034615, 12748858, 2490366, 8063771.
- Uridine [extracellular space] ⇌ Uridine [cytosol]. uridine facilated transport in cytosol, encoded by (SLC29A2) or (SLC29A1). PMID 10722669, 12838422.
- Sodium [extracellular space] + Uridine [extracellular space] → Sodium [cytosol] + Uridine [cytosol]. uridine transport in via sodium symport, encoded by (SLC28A1) or (SLC28A1) or (SLC28A3) or (SLC28A2). PMID 12856181.
- trans-vaccenate [extracellular space] ⇌ trans-vaccenate [cytosol]. fatty acid transport via diffusion, no gene assigned. PMID 11788354, 12864740.
- vitamin D2 [cytosol] → vitamin D2 [extracellular space]. Vitamin D2 release, no gene assigned. I am not sure how vitamin D3 is released from Skin cells based on Vitamins, G.F.M. Ball,2004, Blackwell publishing, 1st ed (book) pg.193 IT
- omega hydroxy dodecanoate (n-C12:0) [extracellular space] ⇌ omega hydroxy dodecanoate (n-C12:0) [cytosol]. xenobiotic transport, no gene assigned. unknown mechanism, related cyp P450 metabolism reactions NJ
- omega hydroxy hexadecanoate (n-C16:0) [extracellular space] ⇌ omega hydroxy hexadecanoate (n-C16:0) [cytosol]. xenobiotic transport, no gene assigned. unknown mechanism, related cyp P450 metabolism reactions NJ
- w hydroxy testosterone [cytosol] ⇌ w hydroxy testosterone [extracellular space]. omega hydroxy testosterone transport, no gene assigned. details of metabolism, etc are unknown - allwoed to be exported presently - unknown mechanism NJ
- omega hydroxy tetradecanoate (n-C14:0) [extracellular space] ⇌ omega hydroxy tetradecanoate (n-C14:0) [cytosol]. xenobiotic transport, no gene assigned. unknown mechanism, related cyp P450 metabolism reactions NJ
- cholesterol ester [extracellular space] ⇌ cholesterol ester [cytosol]. cholesterol ester transporter, no gene assigned. PMID 12840657.
- (24S)-7alpha,24-dihydroxycholesterol [cytosol] ⇌ (24S)-7alpha,24-dihydroxycholesterol [extracellular space]. 24 trihydroxy cholesterol transport, no gene assigned. unknown mechanism NJ
- 7alpha,25-dihydroxycholesterol [cytosol] ⇌ 7alpha,25-dihydroxycholesterol [extracellular space]. 25 trihydroxy cholesterol transport, no gene assigned. unknown mechanism NJ
- 7alpha,26-dihydroxycholesterol [cytosol] ⇌ 7alpha,26-dihydroxycholesterol [extracellular space]. 27 trihydroxy cholesterol transport, no gene assigned. unknown mechanism NJ
- aldehydo-D-xylose [extracellular space] ⇌ aldehydo-D-xylose [cytosol]. D-xylose reversible transport, encoded by SLC2A3. PMID 10421229, 12750891, 3170580, 8504756, 9230074.
- xylitol [extracellular space] ⇌ xylitol [cytosol]. Xylitol transport via passive diffusion, no gene assigned. PMID 6821187.
- gamma-tocopherol [extracellular space] → gamma-tocopherol [cytosol]. gamma-Tocopherol (Vit. E) transport, no gene assigned.
- Albumin [cytosol] → Albumin [extracellular space]. Vesicular transport, no gene assigned. PMID 15843442, 2396980, 3578517, 9160046. Closed in the default model.
- Albumin [extracellular space] → Albumin [lysosome]. Vesicular transport, no gene assigned. PMID 15843442, 2396980, 3578517, 9160046. Closed in the default model.
- Antichymotrypsin [cytosol] → Antichymotrypsin [extracellular space]. Vesicular transport, no gene assigned. PMID 15843442, 2396980, 3578517, 9160046. Closed in the default model.
- Antichymotrypsin [extracellular space] → Antichymotrypsin [lysosome]. Vesicular transport, no gene assigned. PMID 15843442, 2396980, 3578517, 9160046. Closed in the default model.
- Antitrypsin [cytosol] → Antitrypsin [extracellular space]. Vesicular transport, no gene assigned. PMID 12023832, 15843442, 2396980, 3578517, 7544533, 9160046. Closed in the default model.
- Antitrypsin [extracellular space] → Antitrypsin [lysosome]. Vesicular transport, no gene assigned. PMID 12023832, 15843442, 2396980, 3578517, 7544533, 9160046. Closed in the default model.
- ApoA1 [cytosol] → ApoA1 [extracellular space]. Vesicular transport, no gene assigned. PMID 15976321, 16680030. Closed in the default model.
- H2O [endoplasmic reticulum] + ATP [endoplasmic reticulum] + bis(beta-glucosyluronate)bilirubin [endoplasmic reticulum] → ADP [endoplasmic reticulum] + bis(beta-glucosyluronate)bilirubin [extracellular space] + H+ [endoplasmic reticulum] + phosphate [endoplasmic reticulum]. ATP-binding Cassette (ABC) TCDB:3.A.1.208.9, encoded by ABCC3. PMID 16847695, 16983557.
- FAD [extracellular space] ⇌ FAD [cytosol]. Facilitated diffusion, no gene assigned. PMID 14977409, 17466261.
- Pyridoxal 5'-phosphate [extracellular space] ⇌ Pyridoxal 5'-phosphate [cytosol]. Diffusion, no gene assigned. PMID 14977409.
- UTP [cytosol] ⇌ UTP [extracellular space]. Facilitated diffusion, no gene assigned. PMID 179827, 9305892.
- H2O [endoplasmic reticulum] + ATP [endoplasmic reticulum] + cholesterol [endoplasmic reticulum] → ADP [endoplasmic reticulum] + H+ [endoplasmic reticulum] + phosphate [endoplasmic reticulum] + cholesterol [extracellular space]. ATP-binding Cassette (ABC) TCDB:3.A.1.204.5, encoded by ABCG5 and ABCG8. PMID 15209530.
- cholesterol [extracellular space] ⇌ cholesterol [cytosol]. Vesicular transport, no gene assigned. PMID 10772724, 12856181.
- H2O [cytosol] + ATP [cytosol] + cholesterol [cytosol] → ADP [cytosol] + H+ [cytosol] + phosphate [cytosol] + cholesterol [extracellular space]. cholesterol efflux (ATP depedent), encoded by (ABCA1) or (ABCG5 and ABCG8). PMID 10655069, 12600718.
- cholesterol [cytosol] → cholesterol [extracellular space]. CHOLESTTDe vesicular transport, no gene assigned. transported in chylomicrons into lymph
- hydrosulfide [cytosol] ⇌ hydrosulfide [extracellular space]. Free diffusion, no gene assigned. PMID 11023036, 12739169, 12856180, 12883891, 1554704, 18021224, 4553030, 793184, 8725559, 8781017.
- Sodium [extracellular space] + bilirubin(2-) [extracellular space] → Sodium [cytosol] + bilirubin(2-) [cytosol]. Resistance-Nodulation-Cell Division (RND) TCDB:2.A.65.1.1, encoded by CP. PMID 11023036, 1554704, 18021224, 4553030, 8725559.
- Folate [extracellular space] → Folate [cytosol]. Facilitated diffusion, encoded by (FOLR1) or (FOLR2) or (FOLR3). PMID 14739191, 14977409, 14998787, 16109384, 16171773, 16750224.
- H2O [peroxisome] + ATP [peroxisome] + taurocholate [peroxisome] → H+ [peroxisome] + ADP [peroxisome] + phosphate [peroxisome] + taurocholate [extracellular space]. Vesicular transport, no gene assigned. PMID 12663868, 14716480, 15209530, 15297262, 1599411, 17416343, 9068608.
- H2O [peroxisome] + ATP [peroxisome] + taurochenodeoxycholate [peroxisome] → H+ [peroxisome] + ADP [peroxisome] + phosphate [peroxisome] + taurochenodeoxycholate [extracellular space]. Vesicular transport, no gene assigned. PMID 15297262, 17416343.
- Xanthurenic acid [cytosol] ⇌ Xanthurenic acid [extracellular space]. Transport reaction, no gene assigned. PMID 18124509, 6027578.
- Fibrinogen [cytosol] → Fibrinogen [extracellular space]. Vesicular transport, no gene assigned. PMID 10766195, 11460506, 18676163, 2695254. Closed in the default model.
- Fibrinogen [extracellular space] → Fibrinogen [lysosome]. Vesicular transport, no gene assigned. PMID 10766195, 11460506, 18676163, 2695254. Closed in the default model.
- Sodium [extracellular space] + 2-deoxyadenosine [extracellular space] → Sodium [cytosol] + 2-deoxyadenosine [cytosol]. Concentrative Nucleoside Transporter (CNT) TCDB:2.A.41.2.3, encoded by (SLC28A1) or (SLC28A3). PMID 10772724, 12856181.
- Sodium [extracellular space] + Deoxycytidine [extracellular space] → Sodium [cytosol] + Deoxycytidine [cytosol]. Concentrative Nucleoside Transporter (CNT) TCDB:2.A.41.2.3, encoded by (SLC28A1) or (SLC28A3). PMID 10772724, 12856181.
- Sodium [extracellular space] + Deoxyguanosine [extracellular space] → Sodium [cytosol] + Deoxyguanosine [cytosol]. Concentrative Nucleoside Transporter (CNT) TCDB:2.A.41.2.4, encoded by (SLC28A2) or (SLC28A3). PMID 10772724, 12856181.
- Haptoglobin [cytosol] → Haptoglobin [extracellular space]. Vesicular transport, no gene assigned. PMID 10772724, 12856181. Closed in the default model.
- Haptoglobin [extracellular space] → Haptoglobin [lysosome]. Vesicular transport, no gene assigned. PMID 10772724, 12856181. Closed in the default model.
- Plasminogen [cytosol] → Plasminogen [extracellular space]. Vesicular transport, no gene assigned. PMID 10772724, 12856181. Closed in the default model.
- Plasminogen [extracellular space] → Plasminogen [lysosome]. Vesicular transport, no gene assigned. PMID 10772724, 12856181. Closed in the default model.
- Prothrombin [cytosol] → Prothrombin [extracellular space]. Vesicular transport, no gene assigned. PMID 10772724, 12856181. Closed in the default model.
- Prothrombin [extracellular space] → Prothrombin [lysosome]. Vesicular transport, no gene assigned. PMID 10772724, 12856181. Closed in the default model.
- ApoTransferin [cytosol] → ApoTransferin [extracellular space]. Vesicular transport, no gene assigned. PMID 10049700, 10574970, 11389679, 11557028, 11564694, 12824232, 12930836, 14574404, 16288981, 911815. Closed in the default model.
- ApoTransferin [extracellular space] → ApoTransferin [lysosome]. Vesicular transport, no gene assigned. PMID 10049700, 10574970, 11389679, 11557028, 11564694, 12824232, 12930836, 14574404, 16288981, 911815. Closed in the default model.
- Sodium [extracellular space] + Citrate [extracellular space] → Sodium [cytosol] + Citrate [cytosol]. TCDB:2.A.47.1.9 TCDB:2.A.29.7.2, encoded by SLC25A1 or SLC13A5. PMID 10049700, 10574970, 11389679, 11557028, 11564694, 12824232, 12930836, 14574404, 16288981, 911815.
- ATP [cytosol] ⇌ ATP [extracellular space]. ATP Exporter (ATP-E) TCDB:9.A.6.1.1, no gene assigned. PMID 10913128, 11147574, 11557556, 12269403, 14613890, 15210701, 15958381, 17124168, 179827, 18697206, 3031070, 3244197, 9305892.
- formaldehyde [extracellular space] ⇌ formaldehyde [cytosol]. Free diffusion (EC 4.2.1.1), no gene assigned. PMID 10938543, 11493685, 12713833, 12747791, 14640555, 17259996, 17504134, 17826101, 7011879, 7672338.
- phosphate [cytosol] → phosphate [extracellular space]. Facilitated diffusion (EC 4.2.1.1), no gene assigned. PMID 10938543, 11493685, 12713833, 12747791, 14640555, 17259996, 17504134, 17826101, 7011879, 7672338.
- Reduced glutathione [cytosol] → Reduced glutathione [extracellular space]. Utilized transport, no gene assigned. PMID 15845416.
- 2 Sodium [extracellular space] + taurolithocholate [extracellular space] → 2 Sodium [cytosol] + taurolithocholate [cytosol]. Glycoside-Pentoside-Hexuronide (GPH):Cation Symporter TCDB:2.A.28.1.1, encoded by SLC10A1. PMID 11076396, 11819755, 17404808, 6384004.
- 2 Sodium [extracellular space] + glycolithocholate [extracellular space] → 2 Sodium [cytosol] + glycolithocholate [cytosol]. Glycoside-Pentoside-Hexuronide (GPH):Cation Symporter TCDB:2.A.28.1.1, encoded by SLC10A1. PMID 11076396, 11819755, 17404808, 6384004.
- 2 Sodium [extracellular space] + tauroursodeoxycholate [extracellular space] → 2 Sodium [cytosol] + tauroursodeoxycholate [cytosol]. Glycoside-Pentoside-Hexuronide (GPH):Cation Symporter TCDB:2.A.28.1.1, encoded by SLC10A1. PMID 11076396, 11819755, 17404808, 6384004. Closed in the default model.
- 2 Sodium [extracellular space] + glycoursodeoxycholate [extracellular space] → 2 Sodium [cytosol] + glycoursodeoxycholate [cytosol]. Glycoside-Pentoside-Hexuronide (GPH):Cation Symporter TCDB:2.A.28.1.1, encoded by SLC10A1. PMID 11076396, 11819755, 17404808, 6384004. Closed in the default model.
- 2 Sodium [extracellular space] + sulfochenodeoxycholate [extracellular space] → 2 Sodium [cytosol] + sulfochenodeoxycholate [cytosol]. Glycoside-Pentoside-Hexuronide (GPH):Cation Symporter TCDB:2.A.28.1.1, encoded by SLC10A1. PMID 11076396, 11819755, 17404808, 6384004. Closed in the default model.
- bilirubin(2-) [extracellular space] → bilirubin(2-) [cytosol]. Utilized transport, no gene assigned. PMID 11023036, 12739169, 12856180, 12883891, 1554704, 18021224, 4553030, 793184, 8725559, 8781017.
- H2O [cytosol] + ATP [cytosol] + GM4-pool [cytosol] → ADP [cytosol] + 2 H+ [cytosol] + phosphate [cytosol] + GM4-pool [extracellular space]. ATP-binding Cassette (ABC) TCDB:3.A.1.211.1, encoded by ABCA1. PMID 16858612. Closed in the default model.
- H2O [cytosol] + ATP [cytosol] + Reduced glutathione [cytosol] → ADP [cytosol] + H+ [cytosol] + phosphate [cytosol] + Reduced glutathione [extracellular space]. ATP-binding Cassette (ABC) TCDB:3.A.1.208.15, encoded by ABCC5. PMID 16858612.
- H2O [cytosol] + ATP [cytosol] + Urate [cytosol] → ADP [cytosol] + H+ [cytosol] + phosphate [cytosol] + Urate [extracellular space]. ATP-binding Cassette (ABC) TCDB:3.A.1.208.7, encoded by ABCC4. PMID 16586096.
- Sodium [extracellular space] + phosphate [extracellular space] → phosphate [cytosol] + Sodium [cytosol]. Major Facilitator(MFS) TCDB:2.A.1.14.6, encoded by SLC17A1. PMID 12811560.
- 2 Sodium [extracellular space] + L-ascorbate [extracellular space] → 2 Sodium [cytosol] + L-ascorbate [cytosol]. Nucleobase:Cation Symporter-2 (NCS2) TCDB:2.A.40.6.1, encoded by SLC23A1. PMID 12845532.
- Sodium [extracellular space] + Deoxyuridine [extracellular space] → Sodium [cytosol] + Deoxyuridine [cytosol]. Concentrative Nucleoside Transporter (CNT) TCDB:2.A.41.2.3, encoded by (SLC28A1) or (SLC28A3). PMID 10772724, 12856181.
- Sodium [extracellular space] + Deoxyinosine [extracellular space] → Sodium [cytosol] + Deoxyinosine [cytosol]. Concentrative Nucleoside Transporter (CNT) TCDB:2.A.41.2.4, encoded by (SLC28A2) or (SLC28A3). PMID 10772724, 12856181.
- 1.5 Sodium [extracellular space] + phosphate [extracellular space] ⇌ phosphate [cytosol] + 1.5 Sodium [cytosol]. phosphate transport in/out via Na+ symporter, encoded by (SLC20A1) or (SLC20A2). PMID 12759754.
- 2 Sodium [extracellular space] + phosphate [extracellular space] ⇌ phosphate [cytosol] + 2 Sodium [cytosol]. phosphate transport in/out via two Na+ symporter, encoded by SLC34A3. PMID 12750889.
- H+ [extracellular space] + D-Alanyl-D-alanine [extracellular space] → H+ [cytosol] + D-Alanyl-D-alanine [cytosol]. transport of Alanylalanine by the apical PEPT1 amino acid transporters across the brush border cells of the enterocytes of the intestine and renal cells, encoded by SLC15A1. PMID 7858848, 14965252, 14977407, 10330047. PEPT1 appears to transport all di- and tri- peptides across the brush border of the intestinal cells (Sareen S. Gropper, Jack L. Smith, James L. Groff (2009) Advanced nutrition and human metabolism, Wadsworth cengage learning, 5th edition, page 193). PEPT1 is expressed highly in intestinal cells where as PEPT2 is localized to renal cells (PMID: 10330047).
- H2O [cytosol] + ATP [cytosol] + 2 Sodium [extracellular space] + L-ascorbate [extracellular space] → ADP [cytosol] + H+ [cytosol] + phosphate [cytosol] + 2 Sodium [cytosol] + L-ascorbate [cytosol]. transport of L-Ascorbate by SVCT1 or SVCT2 transporter, encoded by SLC23A1 or SLC23A2. PMID 18094143, 11396616, 17222174. SVCT1 and SVCT2 differ in their tissue distribution, SVCT1 is more ubiquitously expressed, where as SVCT1 is confined to intestine, liver and kidney. The Na+ symport transport is energized by Na+/K+ ATPase, therefore its a secondary active transport ( G.F.M. Ball (2006) Vitamins their role in the human body, Blackwell publishing, chapter 19, page 395-398). Vitamin C is absorbed only in ascorbate form, can be oxidized into dehydroascorbate, and can then enter the blood stream (Sareen S. Gropper, Jack L. Smith, James L. Groff (2009) Advanced nutrition and human metabolism, Wadsworth cengage lear
- H+ [extracellular space] + carnosine [extracellular space] → H+ [cytosol] + carnosine [cytosol]. transport of L-Carnosine by the apical PEPT1 amino acid transporters across the brush border cells of the enterocytes of the intestine and renal cells, encoded by SLC15A1. PMID 7858848, 14965252, 14977407, 10330047. PEPT1 appears to transport all di- and tri- peptides across the brush border of the intestinal cells (Sareen S. Gropper, Jack L. Smith, James L. Groff (2009) Advanced nutrition and human metabolism, Wadsworth cengage learning, 5th edition, page 193). PEPT1 is expressed highly in intestinal cells where as PEPT2 is localized to renal cells (PMID: 10330047).
- H+ [extracellular space] + Folate [extracellular space] → H+ [cytosol] + Folate [cytosol]. folate uptake into the enterocytes, encoded by SLC46A1. PMID 19762432. carrier protein mediated. H+ symport. Mutations in this gene is associated with hereditary folate mal-absorption syndrome (IEM) (PMID: 19762432) .
- H2O [cytosol] + ATP [cytosol] + 2 Sodium [extracellular space] + D-Galactose [extracellular space] → ADP [cytosol] + H+ [cytosol] + phosphate [cytosol] + 2 Sodium [cytosol] + D-Galactose [cytosol]. transport of D-Galactose from extracellular space to cytosol of mucosal cells in small intestine, encoded by SLC5A1. PMID 20522896, 14642859, 17468205, 7730974. SGLT-1 can also transport sugars coupled with H+ instead of Na+, under conditions of decreased extra-cellular ph. However, the affinity for glucose decreases with H+ coupled transport. (PMID: 17468205). The transport system is energized by Na/K ATPase activity (PMID: 7730974, Journal of animal science (2001) volume 79, (E suppl) E59:E72). Reversible transport for SGLT-1 has been suggested in a 6-state model in PMCID: PMC3000923.
- Glycyl-glycine [extracellular space] → Glycyl-glycine [cytosol]. transport of Glycyl-glycine by the apical PEPT1 amino acid transporters across the brush border cells of the enterocytes of the intestine and renal cells, encoded by SLC15A1. PMID 7858848, 14965252, 14977407, 10330047. PEPT1 appears to transport all di- and tri- peptides across the brush border of the intestinal cells (Sareen S. Gropper, Jack L. Smith, James L. Groff (2009) Advanced nutrition and human metabolism, Wadsworth cengage learning, 5th edition, page 193). PEPT1 is expressed highly in intestinal cells where as PEPT2 is localized to renal cells (PMID: 10330047).
- H+ [extracellular space] + Glycylleucine [extracellular space] → H+ [cytosol] + Glycylleucine [cytosol]. transport of Glycylleucine by the apical PEPT1 amino acid transporters across the brush border cells of the enterocytes of the intestine and renal cells, encoded by SLC15A1. PMID 7858848, 14965252, 14977407, 10330047. PEPT1 appears to transport all di- and tri- peptides across the brush border of the intestinal cells (Sareen S. Gropper, Jack L. Smith, James L. Groff (2009) Advanced nutrition and human metabolism, Wadsworth cengage learning, 5th edition, page 193). PEPT1 is expressed highly in intestinal cells where as PEPT2 is localized to renal cells (PMID: 10330047).
- H+ [extracellular space] + Glycylphenylalanine [extracellular space] → H+ [cytosol] + Glycylphenylalanine [cytosol]. transport of Glycylphenylalanine by the apical PEPT1 amino acid transporters across the brush border cells of the enterocytes of the intestine and renal cells, encoded by SLC15A1. PMID 7858848, 14965252, 14977407, 10330047. PEPT1 appears to transport all di- and tri- peptides across the brush border of the intestinal cells (Sareen S. Gropper, Jack L. Smith, James L. Groff (2009) Advanced nutrition and human metabolism, Wadsworth cengage learning, 5th edition, page 193). PEPT1 is expressed highly in intestinal cells where as PEPT2 is localized to renal cells (PMID: 10330047).
- H+ [extracellular space] + Glycylproline [extracellular space] → H+ [cytosol] + Glycylproline [cytosol]. transport of Glycylproline by the apical PEPT1 amino acid transporters across the brush border cells of the enterocytes of the intestine and renal cells, encoded by SLC15A1. PMID 7858848, 14965252, 14977407, 10330047. PEPT1 appears to transport all di- and tri- peptides across the brush border of the intestinal cells (Sareen S. Gropper, Jack L. Smith, James L. Groff (2009) Advanced nutrition and human metabolism, Wadsworth cengage learning, 5th edition, page 193). PEPT1 is expressed highly in intestinal cells where as PEPT2 is localized to renal cells (PMID: 10330047).
- H+ [extracellular space] + Glycylsarcosine [extracellular space] → H+ [cytosol] + Glycylsarcosine [cytosol]. Transport of Glycylsarcosine by the apical PEPT1 amino acid transporters across the brush border cells of the enterocytes of the intestine, renal cells and brain., encoded by SLC15A1. PMID 7858848, 14965252, 14977407, 10330047, 20571525. PEPT1 appears to transport all di- and tri- peptides across the brush border of the intestinal cells (Sareen S. Gropper, Jack L. Smith, James L. Groff (2009) Advanced nutrition and human metabolism, Wadsworth cengage learning, 5th edition, page 193). PEPT1 is expressed highly in intestinal cells where as PEPT2 is localized to renal cells (PMID: 10330047). glycine-sarcosine is also transported accros the brain specifically by PEPT2 (PMID: 20571525).